Retinal pigment epithelial cells
Organism: Homo sapiens
Source: Exocarta, tissue

Members (9):
- CD63, EEA1, EXOC2, FLOT1, GJA1, H3-4, HIF1A, HSPA8, LAMP2